DLG4
Organism: Homo sapiens
Protein name: MAGUK scaffold protein DLG4

Ligands in cell-cell communication lists:
BMP8A (Bone morphogenetic protein 8A): listed by NicheNet v1; predicted
CDH23 (Cadherin-23): listed by NicheNet v1; predicted
CDH4 (Cadherin-4): listed by NicheNet v1; predicted
CELSR1 (Cadherin EGF LAG seven-pass G-type receptor 1): listed by NicheNet v1; predicted
GPI (Glucose-6-phosphate isomerase): listed by NicheNet v1; predicted
NMB (Neuromedin-B): listed by NicheNet v1; predicted
NPTN (Neuroplastin): listed by NicheNet v1; predicted
NRG1 (Pro-neuregulin-1, membrane-bound isoform): listed by NicheNet v1; predicted
PCDH10 (Protocadherin-10): listed by NicheNet v1; predicted
PCDH15 (Protocadherin-15): listed by NicheNet v1; predicted
PCDHA13 (Protocadherin alpha-13): listed by NicheNet v1; predicted
PCDHGA7 (Protocadherin gamma-A7): listed by NicheNet v1; predicted
PTPRT (Receptor-type tyrosine-protein phosphatase T): listed by NicheNet v1; predicted
ROBO2 (Roundabout homolog 2): listed by NicheNet v1; predicted
SDK2 (Protein sidekick-2): listed by NicheNet v1; predicted
WNT3 (Proto-oncogene Wnt-3): listed by NicheNet v1; predicted
WNT3A (Protein Wnt-3a): listed by NicheNet v1; predicted